Pathway figure: Atoh8 in Development and Disease
Paper: Atoh8 in Development and Disease. Satya Srirama Karthik Divvela, et al. Biology (Basel). 2022 Jan;11(1):136. PMC8773363, F3
Automatic matches of the figure's words to Homo sapiens gene names (unchecked): SMAD4, SMAD5, SMAD1, SMAD6, ATOH8

Caption: Working model of Atoh8 activation by canonical BMP signaling pathway. In the canonical pathway, BMPs transduce their signal by assembling type I or type II receptors to form a hetero-tetrameric complex. The assembly of receptors initiates transphosphorylation of type I receptors by type II receptors which further phosphorylates and activates R-Smads (Smad 1/5/8). The activated Smad1/5/8 interacts with Co-Smad (Smad4) to form a complex that further translocate into the nucleus to bind to the Smad Binding Element (SBE) of Atoh8 to initiate its transcription. Based on the current literature, the activated Atoh8 can be considered to regulate stress response, hypoxic response, iron metabolism and stemness of the cells.
